Regulator: UCHL5 (ubiquitin C-terminal hydrolase L5)
Species: Homo sapiens
Database: CollecTRI2
Regulator class: candidate transcription cofactor
Content: signed links from curated resources and from text mining of abstracts (ExTRI2); counts in brackets are statements of an increase or a decrease

Activated targets (19):
- NLRP3 (NLR family pyrin domain containing 3): ExTRI2 (2 up, 0 down); PMID 36778113, 34431717
- ADRM1 (ADRM1 26S proteasome ubiquitin receptor): ExTRI2; PMID 30726867
- MYC (MYC proto-oncogene, bHLH transcription factor): ExTRI2 (2 up, 0 down); PMID 36428630
- SMAD2 (SMAD family member 2): ExTRI2 (3 up, 0 down); PMID 27604640, 37762005
- PARP1 (poly(ADP-ribose) polymerase 1): ExTRI2; PMID 26396186
- EIF3M (eukaryotic translation initiation factor 3 subunit M): ExTRI2; PMID 33791168
- SI (sucrase-isomaltase): ExTRI2; PMID 30045019
- APAF1 (apoptotic peptidase activating factor 1): ExTRI2; PMID 26396186
- CASP7 (caspase 7): ExTRI2; PMID 26396186
- PRPF19 (pre-mRNA processing factor 19): ExTRI2; PMID 23220010
- ACTA1 (actin alpha 1, skeletal muscle): ExTRI2 (2 up, 0 down); PMID 27604640
- SMAD3 (SMAD family member 3): ExTRI2 (2 up, 0 down); PMID 27604640
- SERPINE1 (serpin family E member 1): ExTRI2; PMID 21187158
- CDKN1A (cyclin dependent kinase inhibitor 1A): ExTRI2 (3 up, 0 down); PMID 21187158, 23500140
- ABL1 (ABL proto-oncogene 1, non-receptor tyrosine kinase): ExTRI2; PMID 36082692
- CASP3 (caspase 3): ExTRI2; PMID 26396186
- ICAM5 (intercellular adhesion molecule 5): ExTRI2; PMID 36428630
- SLC25A19 (solute carrier family 25 member 19): ExTRI2; PMID 36428630
- FN1 (fibronectin 1): ExTRI2 (5 up, 0 down); PMID 23500140, 27604640

Repressed targets (6):
- BAX (BCL2 associated X, apoptosis regulator): ExTRI2; PMID 21287580
- BCL2 (BCL2 apoptosis regulator): ExTRI2; PMID 21287580
- CTNNB1 (catenin beta 1): ExTRI2 (1 up, 1 down); PMID 30726867
- E2F1 (E2F transcription factor 1): ExTRI2; PMID 26396186
- SNRPF (small nuclear ribonucleoprotein polypeptide F): ExTRI2 (0 up, 3 down); PMID 29371935
- TGFBR1 (transforming growth factor beta receptor 1): ExTRI2 (5 up, 2 down); PMID 23500140, 37406898

Targets with no sign in the literature, given a positive sign by the database's default rules (6):
- AXIN1 (axin 1): ExTRI2; PMID 35256667
- CCDC40 (coiled-coil domain 40 molecular ruler complex subunit): ExTRI2; PMID 34689164
- NFKBIA (NFKB inhibitor alpha): ExTRI2; PMID 20634424
- NOS2 (nitric oxide synthase 2): ExTRI2; PMID 20634424
- SMAD7 (SMAD family member 7): ExTRI2; PMID 26108275
- SMO (smoothened, frizzled class receptor): ExTRI2; PMID 28992318
